Pathway figure: Markers of Coenzyme Q10 synthesis and Function
Paper: Statin-induced Myopathy. Kara Fitzgerald, et al. Glob Adv Health Med. 2012 May;1(2):32-36. PMC3833493, F3

Caption: Markers of Coenzyme Q10 synthesis and Function. Elevation of organic acids in urine can reveal inhibition of the coenzyme Q10 biosynthetic pathway (A) or interruptions of the electron transport system (B) from inability to sustain adequate CoQ10 levels in the inner mitochondrial membrane. Both endogenous regulators, such as glucagon and statin drugs, act at the HMG-CoA reductase enzyme gateway to inhibit two-carbon unit entry into the pathway that leads to synthesis of cholesterol and CoQ10. Accumulation of intermediates of the citric acid cycle, on the other hand, signals a functional insufficiency of inner mito-chondrial membrane CoQ10 to sustain the flow of electrons.
